Text mining of the figure suggests these Homo sapiens genes: SLC7A5, SLC3A2, SLC1A5, SLC6A15, SLC38A2, SLC12A5, MT-TA, CASR, TRPM5

Caption: Schematic model showing AA sensing signaling pathways that might modulate neuronal activity of central olfactory areas. (A) Three electrogenic transporters (SLC6A15, SLC38A2, and SLC1A5) and one non-electrogenic antiporter SLC7A5/SLC3A2 are observed in the OB and the PC. AAs fluxes depend on physiological needs, on the importance of transported AAs (essential or non-essential), and on the cellular gradient of AAs. When leucine (Leu) and glutamine (Gln) are highly available, they are co-transported with sodium inside the cell through SLC6A15, SLC38A2 or SLC1A5. Intracellular Gln is in turn co-exchanged with Leu via the bidirectional antiporter SLC7A5/SLC3A2. The anterior PC (APC) detects essential AA deficiency that increases uncharged tRNA and activates the general amino acid control non-derepressible 2 (GCN2) pathway. The concomitant down regulation of GABAA receptor and KCC2 transporter disinhibits the APC that send messages to nutritional brain areas in order to stop eating the imbalanced diet. Signaling proteins of the mammalian target of rapamycin complex1 (mTORC1) and AMP-activated protein kinase (AMPK) pathways are also present in olfactory areas, which suggests that these structures could also be implicated in detecting AA abundancy or scarcity and indirectly modulating food intake. (B) Two AA receptors are described: T1R1/T1R3, and CasR receptors. Both are G-protein-coupled receptors and AA binding activates heterotrimeric GTP-binding proteins composed of α-gustducin (Gα) and Gβγ subunits (brown and pink arrows). Gαpromotes phosphatidylinositol phosphate 2 (PIP2) activation of phospholipase C (PLC), leading to the production of inositol 1,4,5-trisphosphate (IP3) and diacylglycerol (D). IP3 opens ion channels on the endoplasmic reticulum, releasing Ca2+ into the cytosol of cells. Depending on the specific ion channels present on the membrane, a cell could be depolarized after melastatin-related transient receptor potential (TRPM5) channel opening or could be hyperpolarized after Na+ channel closure (red line) or Ca2+-dependent-K+ channel opening (blue arrow). AAs: hexagons; activation: blue arrow, inhibition: red line. Direct and indirect action of one molecule: full and dotted line respectively.
Paper: Nutrient Sensing: Another Chemosensitivity of the Olfactory System. A-Karyn Julliard, et al. Front Physiol. 2017;8:468. PMC5506222, F4
Pathway figure: Schematic model showing AA sensing signaling pathways that might modulate neuronal activity of central olfactory areas
